MNXR201068: reaction in the MetaNetX namespace

Reaction: 1,2-dihexanoylglycerol (MNXM1129742) + (9Z)-octadecenoyl-CoA (MNXM1364155) = 1,2-dihexanoyl-3-(9Z-octadecenoyl)-glycerol (MNXM1129751) + CoA (MNXM727276)
Mass and charge balanced.
Compounds:
- 1,2-dihexanoylglycerol (MNXM1129742; chebi:177077), C15H28O5, charge 0, SMILES CCCCCC(=O)OCC(CO)OC(=O)CCCCC
- (9Z)-octadecenoyl-CoA (MNXM1364155; chebi:57387), C39H64N7O17P3S, charge -4, SMILES CCCCCCCC/C=C\CCCCCCCC(=O)SCCNC(=O)CCNC(=O)[C@H](O)C(C)(C)COP(=O)([O-])OP(=O)([O-])OC[C@H]1O[C@@H](N2C=NC3=C2N=CN=C3N)[C@H](O)[C@@H]1OP(=O)([O-])[O-]
- 1,2-dihexanoyl-3-(9Z-octadecenoyl)-glycerol (MNXM1129751; chebi:177087), C33H60O6, charge 0, SMILES CCCCCCCC/C=C\CCCCCCCC(=O)OCC(COC(=O)CCCCC)OC(=O)CCCCC
- CoA (MNXM727276; chebi:57287), C21H32N7O16P3S, charge -4, SMILES CC(C)(COP(=O)([O-])OP(=O)([O-])OC[C@H]1O[C@@H](N2C=NC3=C2N=CN=C3N)[C@H](O)[C@@H]1OP(=O)([O-])[O-])[C@@H](O)C(=O)NCCC(=O)NCCS

The same reaction in each source database:
- Rhea 68212: 1,2-dihexanoylglycerol + (9Z)-octadecenoyl-CoA = 1,2-dihexanoyl-3-(9Z-octadecenoyl)-glycerol + CoA
